pentosas in Piscirickettsia salmonis
Subsystem of Fuentealb2016 - Genome-scale metabolic reconstruction (iPF215) of Piscirickettsia salmonis LF-89 (BioModels MODEL1610250000), a genome-scale metabolic model of Piscirickettsia salmonis. It holds 2 reactions and 1 gene.

reaction | equation | compartment | EC | gene rule | PMID
pentosas | D-Ribulose5-phosphate ⇌ ribose-5-phosphate | cytoplasm | - | - | -
ATP:D-ribose-5-phosphate pyrophosphotransferase | ribose-5-phosphate + ATP → PRPP + AMP | cytoplasm | 2.7.6.1 | 0000000.0.peg.412 | -